Prkaa1 (MGI:MGI:2145955)
GO-CAM causal activity model. Organism: Mus musculus.

Annotated activities:
- Prkaa1 acts causally upstream of or within cellular response to prostaglandin E stimulus [genetic interaction: PMID 23479225]
- Prkaa1 acts causally upstream of or within glucose metabolic process [mutant phenotype: PMID 12802337]
- Prkaa1 acts causally upstream of or within positive regulation of gene expression [mutant phenotype: PMID 23926128]
- Prkaa1 acts causally upstream of or within fatty acid oxidation [mutant phenotype: PMID 12802337]
- Prkaa1 acts causally upstream of or within regulation of peptidyl-serine phosphorylation [mutant phenotype: PMID 23926128]
- Prkaa1 acts causally upstream of or within positive regulation of skeletal muscle tissue development [mutant phenotype: PMID 23926128]
- Prkaa1 has protein binding; input Cgn [physical interaction: PMID 24385485]
Other statements:
- Prkaa1 (located in cytoplasm) [direct assay: PMID 18381428]